A drug group

Class
  Neuropsychiatric agent
  DG01478  Dopamine antagonist

The drug group described above: Dopamine D2-receptor antagonist
KEGG drug group DG01474

Members
  Metoclopramide
  D00726  Metoclopramide (JP18/INN)  <JP>
  D02213  Metoclopramide hydrochloride (JAN)  <JP>
  D05008  Metoclopramide hydrochloride (USP)  <US>
  Domperidone
  D01745  Domperidone (JP18/USAN/INN)  <JP>
  D07868  Domperidone maleate
  D07101  Bromopride (INN)
  Alizapride
  D07102  Alizapride (INN)
  D07563  Alizapride hydrochloride
  Clebopride
  D03534  Clebopride (USAN)
  D01742  Clebopride malate (JP18)
  D05010  Metopimazine (USAN/INN)
  Chlorpromazine
  D00270  Chlorpromazine (USP/INN)
  D00789  Chlorpromazine hydrochloride (JP18/USP)  <JP/US>
  D03274  Chlorpromazine hibenzate (JAN)
  D04034  Chlorpromazine phenolphthalinate (JAN)  <JP>
  D09819  Chlorpromazine tannate (JAN)
  Levomepromazine
  D00403  Methotrimeprazine (USP); Levomepromazine (USAN/INN)
  D01520  Levomepromazine hydrochloride (JAN/USAN)
  D02248  Levomepromazine maleate (JP18/USAN)  <JP>
  Promazine
  D08430  Promazine (INN)
  D00797  Promazine hydrochloride (USP)
  Triflupromazine
  D00390  Triflupromazine (USP/INN)
  D00800  Triflupromazine hydrochloride (JAN/USP)
  Fluphenazine
  D07977  Fluphenazine (INN)
  D00791  Fluphenazine hydrochloride (JAN/USP)  <US>
  D00792  Fluphenazine enanthate (JP18/USP)
  D00793  Fluphenazine decanoate (JAN/USP)  <JP/US>
  D02163  Fluphenazine maleate (JAN)  <JP>
  Perphenazine
  D00503  Perphenazine (JP18/USP/INN)  <JP/US>
  D02037  Perphenazine maleate (JP18)  <JP>
  D04038  Perphenazine fendizoate (JAN)  <JP>
  D04965  Perphenazine hydrochloride  <JP>
  D08341  Perphenazine decanoate
  D08342  Perphenazine enantate
  Prochlorperazine
  D00493  Prochlorperazine (JAN/USP/INN)  <US>
  D00479  Prochlorperazine maleate (JP18/USP)  <JP/US>
  D02022  Prochlorperazine mesilate (JAN)  <JP>
  D02609  Prochlorperazine edisylate (USP)  <US>
  Trifluoperazine
  D08636  Trifluoperazine (INN)
  D00799  Trifluoperazine hydrochloride (JAN/USP)  <US>
  D01448  Trifluoperazine maleate (JAN)
  Thioproperazine
  D08585  Thioproperazine (INN)
  D01447  Thioproperazine mesilate (JAN)
  D01485  Propericiazine (JAN)  <JP>
  Thioridazine
  D00373  Thioridazine (USP/INN)
  D00798  Thioridazine hydrochloride (JP18/USP)  <US>
  Haloperidol
  D00136  Haloperidol (JP18/USP/INN)  <JP/US>
  D01898  Haloperidol decanoate (JAN/USP)  <JP/US>
  D08035  Haloperidol lactate  <US>
  Trifluperidol
  D02625  Trifluperidol (USAN/INN)
  D08637  Trifluperidol hydrochloride
  Moperone
  D02623  Moperone (INN)
  D01105  Moperone hydrochloride (JAN)
  Pipamperone
  D02622  Pipamperone (USAN/INN)
  D01482  Pipamperone hydrochloride (JAN)  <JP>
  Bromperidol
  D01101  Bromperidol (JAN/USAN/INN)  <JP>
  D02626  Bromperidol decanoate (USAN)
  D00308  Droperidol (JP18/USP/INN)  <JP/US>
  Molindone
  D08226  Molindone (INN)
  D00796  Molindone hydrochloride (USP)  <US>
  D00561  Sertindole (USAN/INN)
  Ziprasidone
  D08687  Ziprasidone (INN)
  D01939  Ziprasidone hydrochloride (USP); Ziprasidone hydrochloride hydrate (JAN)  <US>
  D02100  Ziprasidone mesylate (USAN)  <US>
  Loxapine
  D02340  Loxapine (USAN/INN)  <US>
  D00794  Loxapine succinate (USP)  <US>
  D08148  Loxapine hydrochloride
  Quetiapine
  D08456  Quetiapine (INN)
  D00458  Quetiapine fumarate (JP18/USP)  <JP/US>
  Asenapine
  D11769  Asenapine (INN)  <US>
  D02995  Asenapine maleate (JAN/USAN)  <JP/US>
  D01226  Sulpiride (JP18/USAN/INN)  <JP>
  Sultopride
  D08549  Sultopride (INN)
  D02208  Sultopride hydrochloride (JAN)  <JP>
  Tiapride
  D08590  Tiapride (INN)
  D01522  Tiapride hydrochloride (JP18)  <JP>
  Remoxipride
  D02682  Remoxipride (USAN)
  D02683  Remoxipride hydrochloride (USAN)
  D07312  Levosulpiride (INN)
  D00426  Risperidone (JP18/USP/INN)  <JP/US>
  Mosapramine
  D08235  Mosapramine (INN)
  D01548  Mosapramine hydrochloride (JAN)  <JP>
  D01321  Zotepine (JAN/INN)  <JP>
  Paliperidone
  D05339  Paliperidone (JAN/USP/INN)  <JP/US>
  D05340  Paliperidone palmitate (JAN/USAN)  <JP/US>
  D02666  Iloperidone (USAN/INN)  <US>
  Cariprazine
  D09997  Cariprazine (USAN/INN)
  D09876  Cariprazine hydrochloride (JAN/USAN)  <US>
  Opipramol
  D08297  Opipramol (INN)
  D01477  Opipramol hydrochloride (JAN/USAN)
  Clocapramine
  D07718  Clocapramine (INN)
  D02371  Clocapramine hydrochloride hydrate (JP18)  <JP>
  D01051  Spiperone (JAN/USAN)  <JP>
  D01468  Nemonapride (JAN/INN)  <JP>
  D02035  Timiperone (JAN)  <JP>
  D02372  Perospirone hydrochloride hydrate (JAN)  <JP>
  Bifeprunox
  D06566  Bifeprunox (USAN/INN)
  D06567  Bifeprunox mesylate (USAN)
  D02605  Methoxypromazine maleate
  D02645  Carvotroline hydrochloride (USAN)
  D02670  Mazapertine succinate (USAN)
  D02681  Piquindone hydrochloride (USAN)
  D02688  Tiospirone hydrochloride (USAN)
  D13099  Milsaperidone (USAN)
